Pathway figure: Six main metabolic pathways relevant for immune cell function
Paper: Immunometabolism: A target for the comprehension of immune response toward transplantation. Omar Domínguez-Amorocho, et al. World J Transplant. 2019 Jun 28;9(2):27-34. PMC6656658, F1
Text mining of the figure suggests these Homo sapiens genes: PPP2CA, PPM1J, PPP2CB, PTPA, PPP2R5A, PPP2R5B, PPP2R3A, PPP2R1B, PPP2R2A, PPP2R3B, PPP2R1A, PPP2R5C, PPP2R5D, PPP2R5E, PPP2R2C, PPP2R2D, PPP2R2B

Caption: Six main metabolic pathways relevant for immune cell function. (1) Glycolysis is a process that occurs in the cytoplasm and involves conversion of glucose into pyruvate, (3) Which can either enter the tricarboxylic acid (TCA) cycle or be transformed into lactate and secreted. (2) The pentose phosphate pathway, is parallel to glycolysis and generates ribose for nucleotides, amino acids and nicotinamide adenine dinucleotide phosphate (NADPH), which is important for the synthesis of fatty acids and production of lipid ligands. (4) Fatty acid oxidation is a mitochondrial dependent aerobic process which consists on breaking down fatty acids into Acetyl-CoA units, generating NADH and FADH2, and driving ATP production from the E. (5) Fatty acid synthesis is a complex cytoplasmic process that is regulated by Acetyl-CoA, NADPH and fatty acid synthases to generate fatty acids. (6) Amino acid metabolism is very diverse, also important for cell growth and protein biosynthesis, as a consequence of the large number of different amino acids, which can feed different the carbon skeletons into pyruvate, acetyl CoA, and the citric acid cycle, which enter the TCA cycle. TCA: Tricarboxylic acid; PPP: Pentose phosphate pathway; OXPHOS: Oxidative phosphorylation.
